Type: complex
Organism: Homo sapiens

Targets:
- [this complex] is a component of C5 convertase complex (C3bBbC3b) (complex). PMID 26489954
- [this complex] up-regulates the activity of C3 by cleavage at Arg748, Arg671. PMID 26489954

Regulator: C3 convertase complex (C3bBb)
Identifier: SIGNOR-C314
Members: CFB, C3